Gut-brain axis in CCM pathogenesis: the interplay between microbiota dysbiosis and endothelial dysfunction
MEKK3 bridges gut-brain communication and cerebral cavernous malformation pathogenesis. Peng Cheng, et al. Cell Death Discov. 2026;12(NA). PMC13144326, F3

Shown is a schematic representation of how microbiota dysbiosis contributes to CCM formation via systemic circulation. In the gut, Gram-negative bacteria-derived LPS disrupts the intestinal mucosal barrier, leading to increased permeability and translocation of bacterial components into the bloodstream. Loss-of-function mutations in the CCM complex (CCM1, CCM2, CCM3) disrupt the STRIPAK complex, affecting endothelial integrity and barrier function. Upon entering systemic circulation, LPS activates TLR4 signaling in brain endothelial cells, leading to aberrant MEKK3 activation and subsequent upregulation of KLF2/4 transcription factors. These molecular events compromise endothelial junctions and promote CCM lesion formation. Loss of CCM function further exacerbates β-catenin dysregulation, impairing vascular stability and contributing to disease progression. This diagram highlights the currently recognized mechanisms linking gut microbiota alterations to CCM lesion development via systemic inflammation and endothelial dysfunction. However, additional pathways may be involved, warranting further investigation

Candidate Homo sapiens genes, from OCR of the figure and alias matching: TLR4, CTNNB1, CCM2, KLF2, KLF4, STK25, STK26, STK24
